OptFlux repository model iCyp752: UREA CYCLE
Organism: an organism that the file does not name
1 reaction and 2 genes.
The model file names no subsystems; reactions are grouped by the subsystem or pathway that their identifiers have in BiGG, VMH, KEGG or MetaCyc, so a group may be only a fragment of its pathway.

1. carbamoyl-phosphate synthase, EC 6.3.5.5
   NH3 + 2 ATP + H2CO3 => H+ + 2 ADP + Phosphate + Carbamoylphosphate  (cytosol)
   Genes: PCC8801_0628 and PCC8801_0381